Pathway figure: Systematic review of gastric cancer-associated genetic variants, gene-based meta-analysis, and gene-level functional analysis to identify candidate genes for drug development
Paper: Systematic review of gastric cancer-associated genetic variants, gene-based meta-analysis, and gene-level functional analysis to identify candidate genes for drug development. Sangjun Lee, et al. Front Genet. 2022;13:928783. PMC9446437, F3
Candidate Homo sapiens genes, from OCR of the figure and alias matching: THBS3, PTEN, TP53, MTOR, EFNA1, MUC1, CTNNB1, CINN, SRC, EGFR, GRB2, HGF

Caption: Biological pathways of gastric cancer mechanisms. THBS3, EFNA1, and PRKAA1 are involved in PI3K-Alt-mTOR-signaling pathway which is the key pathway associated with gastric cancer. MUC1 interacted with ICAM-1, CD11b, EGFR, Src, and CTNNB1 in PPI network is a regulator of the PI3K-Alt-mTOR-signaling pathway. PPI, protein-protein interaction.
